Curated chemical-gene interactions, Comparative Toxicogenomics Database
Organism: Homo sapiens

The compound results in increased expression of mRNA:
- BMP6, CXCL8, EREG, IL24, SLC7A11 (PMID 32816093)

The compound results in increased activity of protein:
- CASP3, CASP7 (PMID 22700542)

The compound results in decreased expression of mRNA:
- PID1, TNFAIP6 (PMID 32816093)

The compound results in decreased activity of protein:
- KCNH2 (PMID 24052561)

Interactions in context:
- Palmitic Acid promotes the reaction [the compound results in increased activity of CASP3 protein] (PMID 22700542)
- Palmitic Acid promotes the reaction [the compound results in increased activity of CASP7 protein] (PMID 22700542)

Compound: alpidem (MeSH C052036)
